Reaction: Ca2+ + NADPH oxidase <-> Enzyme-ligand complex (SABIO-RK)

Homo sapiens: enzyme, NOX5 (Q96PH1). Source: Mechanism of Ca2+ activation of the NADPH oxidase 5 (NOX5) (PMID 14982937).
  - NADPH oxidase + Ca2+ => Enzyme-ligand complex; rate law Negative Hill Cooperativity; pH 7.5, 25 °C; Hill coefficient(Ca2+) 0.62, concentration(Ca2+) 1e-07 to 0.01 M, S_half(Ca2+) 8.9e-06 M
  - NADPH oxidase + Ca2+ => Enzyme-ligand complex
  - NADPH oxidase + Ca2+ => Enzyme-ligand complex; pH 7.5, 25 °C; concentration(NADPH oxidase) 1e-06 M, concentration(Ca2+) 1e-07 to 0.01 M, S_half(Ca2+) 2.8e-06 M, Hill coefficient(Ca2+) 1